Pathway figure: The role, mechanism and potentially novel biomarker of microRNA-17-92 cluster in macrosomia
Paper: The role, mechanism and potentially novel biomarker of microRNA-17-92 cluster in macrosomia. Jing Li, et al. Sci Rep. 2015;5:17212. PMC4657041, F9
Possible Homo sapiens genes, matched automatically to the figure's text: DROSHA, SMAD3, EP300, SMAD4, RB1
Possible Mus musculus genes, matched automatically to the figure's text: Drosha, Smad3, Ep300, Smad4, Rb1

Caption: The miR-17-92 cluster encodes for six distinct miRNAs. Drosha executes the initial step of miRNA processing in the nucleus, and the resultant pre-miRNAs are exported to the cytoplasm where they are cleaved by Dicer to generate the final mature miRNAs. Up-regulation of Drosha and Dicer causes miR-17-92 overexpression, which drives macrosomia by inhibiting multiple negative regulators of cell cycle pathway that mediated the pathology of macromosia.
